Tuliposide A
KEGG compound C08561

Properties:
* Formula: C11H18O8
* Exact mass: 278.1002
* Mol weight: 278.26

Classification:
* Lipids > FA  Fatty acyls > FA13 Fatty acyl glycosides > FA1301 Fatty acyl glycosides of mono- and disaccharides

Cross-references:
* CAS: 19870-30-5
* PubChem: 10754
* LIPIDMAPS: LMFA13010041
* KNApSAcK: C00001327
* NIKKAJI: J15.502K
